# MAP4K3 (mitogen-activated protein kinase kinase kinase kinase 3)

Organism: Homo sapiens
Source: PhosphoSitePlus regulatory sites

Modified sites with a known effect (2):
- S170 phosphorylation: ATIAKRKsFIGTPYW | domain Pkinase | function: enzymatic activity, induced | PMID 20227368
- Y735 phosphorylation: LVVPEQEyPLVCVGV | domain CNH | function: molecular association, regulation | protein binding: IQGAP1 (induced) | PMID 31431460

Protein type: EC 2.7.11.1; KINASE; Kinase, protein; Protein kinase, STE; Protein kinase, Ser/Thr (non-receptor)
UniProt: Q8IVH8
